Curated chemical-gene interactions, Comparative Toxicogenomics Database
Organism: Mus musculus

The compound results in decreased expression of protein:
- Kmt5a, Myc (PMID 23112173)

The compound results in decreased activity of protein:
- Mapk1, Mapk3 (PMID 11751517)

The compound results in increased expression of protein:
- Mxd1 (PMID 23112173)
- Vdr (PMID 11751517)

The compound results in increased activity of protein:
- Vdr (PMID 18829283)

Interactions in context:
- [Dexamethasone co-treated with the compound] inhibits the reaction [WNT3A protein results in increased expression of ALPL protein] (PMID 15270777)
- FGF23 protein affects the metabolism of and affects the abundance of the compound (PMID 14966565)
- FGF23 protein results in decreased abundance of the compound (PMID 15040831)
- KL protein affects the abundance of the compound (PMID 11796525)
- Dexamethasone promotes the reaction [the compound results in decreased activity of MAPK1 protein] (PMID 11751517)
- Dexamethasone promotes the reaction [the compound results in decreased activity of MAPK3 protein] (PMID 11751517)
- the compound results in increased expression of and results in increased activity of NR3C1 protein (PMID 11751517)
- bisindolylmaleimide I inhibits the reaction [the compound results in increased activity of VDR protein] (PMID 18829283)
- Dexamethasone promotes the reaction [the compound results in increased expression of VDR protein] (PMID 11751517)
- Go 6976 inhibits the reaction [the compound results in increased activity of VDR protein] (PMID 18829283)

Effects on cell and tissue processes:
- the compound results in increased apoptotic process, in Epithelial Cells, Cell Line, Tumor (PMID 11751517)
- [Dexamethasone promotes the reaction [the compound results in decreased activity of MAPK1 protein]] which results in increased apoptotic process, in Epithelial Cells, Cell Line, Tumor (PMID 11751517)
- [Dexamethasone promotes the reaction [the compound results in decreased activity of MAPK3 protein]] which results in increased apoptotic process, in Epithelial Cells, Cell Line, Tumor (PMID 11751517)
- Dexamethasone promotes the reaction [the compound results in increased apoptotic process], in Epithelial Cells, Cell Line, Tumor (PMID 11751517)
- the compound results in decreased cell cycle, in Epithelial Cells, Cell Line, Tumor (PMID 11751517)
- Dexamethasone promotes the reaction [the compound results in decreased cell cycle], in Epithelial Cells, Cell Line, Tumor (PMID 11751517)
- [Dexamethasone promotes the reaction [the compound results in decreased activity of MAPK1 protein]] which results in decreased cell population proliferation, in Epithelial Cells, Cell Line, Tumor (PMID 11751517)
- [Dexamethasone promotes the reaction [the compound results in decreased activity of MAPK3 protein]] which results in decreased cell population proliferation, in Epithelial Cells, Cell Line, Tumor (PMID 11751517)

Compound: 1,25-dihydroxyvitamin D (MeSH C097949)
